Organism: Homo sapiens
Source: TRRUST v2
Content: regulatory links found by sentence-based text mining and checked by hand

Activated targets (1):
- IL6 (interleukin 6): PMID 19379743

Transcription factor: ZMYND11 (zinc finger MYND-type containing 11)
